Variant: ADIPOQ mutation
KEGG variant 9370v1, Homo sapiens
Type: Loss of function
Gene: ADIPOQ  adiponectin precursor

[Variations]
* mutations; OmimVar: 605441

[Networks]
* Hormone/cytokine signaling (nt06325)

[Diseases]
* Adiponectin deficiency (H00967)

[References]
* Takahashi M et al. Genomic structure and mutations in adipose-specific gene, adiponectin. Int J Obes Relat Metab Disord 24:861-8 (2000) PMID:10918532
